KEGG MAPK signaling pathway (KEGG ID: hs04010)
Whole transcriptome profiling of the human hippocampus suggests an involvement of the KIBRA rs17070145 polymorphism in differential activation of the MAPK signaling pathway. IS Piras, et al. Hippocampus. ;27(7):784-793. PMC5501956, Figure 3

KEGG MAPK signaling pathway (KEGG ID: hs04010). The genes differentially expressed in HP, DG and PC are highlighted in grey.

Text mining of the figure suggests these Homo sapiens genes: NGF, MPI, FRK, SRF, NF1, FLNA, JUND, TNF, TRAF2, FAS, DAXX, MAX, MEF2C, CD14, TAB2, TRAF6, ECSIT, NLK
